Gene cluster studied by experiment.
Organism: Prevotella sp. PINT
Genome: JABKKG010000004.1, 10910-19195
Loci: HPS57_06680-HPS57_06690
Evidence: RNA-Seq
PMID: 33113351

Genes in order:

HPS57_06680, 1-2052 (-): RagB/SusD family nutrient uptake outer membrane protein
HPS57_06685, 2075-5194 (-): transporter, TC 1.B.14.6.1
HPS57_06690, 5602-8286 (-): CAZyme, PL1_2

This is pectin degradation locus of Prevotella sp. PINT (PUL0614).